Organism: Homo sapiens
Category: Metabolite Pathway / Metabolic

Summary:
Fatty acids and their CoA byproducts can be found in many places in the body, playing major roles in many basic functions of the body. These include signalling roles, energy creation roles and enzyme regulation. Beta-oxidation is a process that occurs in the peroxisomes and in the mitochondria, although this pathway is focused on the mitochondrial piece of that process. Depending on the length of the fatty acid, beta-oxidation will either begin in the peroxisomes or the mitochondria. Very long chain fatty acids, fatty acids that consist of more than 22 carbons, can be reduced in the peroxisome where they become octanyl-CoA before moving to the mitochondria for the rest of the oxidation process. Stearoylcarnitine is transported by a mitochondrial carnitine/acylcarnitine carrier protein into the mitochondrial matrix, where it is converted to stearoyl-CoA through the enzyme carnitine o-palmitoyltransferase 2. Stearoyl-CoA then is catalyzed into (2E)-octadecenoyl-CoA by the enzyme long-chain specific acyl-CoA dehydrogenase. Then, enoyl-CoA hydratase converts (2E)-octadecenoyl-CoA into (s)-hydroxyoctadecanoyl-CoA. The pathway continues as hydroxyacyl-coenzyme A dehydrogenase cleaves (s)-hydroxyoctadecanoyl-CoA into 3-oxooctadecanoyl-CoA. 3-oxooctadecanoyl-CoA then uses 3-ketoacyl-CoA thiolase to create acetyl-CoA (necessary for the citric acid cycle) and uses trifunctional enzyme subunits alpha and beta to create palmityl-CoA. This palmityl-CoA is then converted by long-chain specific acyl-CoA dehydrogenase to (2E)-hexadecenoyl-CoA. Enoyl-CoA then converts (2E)-hexadecenoyl-CoA to 3-hydroxyhexadecanoyl-CoA, which is then turned into 3-oxohexadecanoyl-CoA by the enzyme hydroxyacyl-coenzyme A dehydrogenase. 3-ketoacyl-CoA thiolase then creates acetyl-CoA with the help of trifunctional enzyme subunits alpha and beta, which also produce tetradecanoyl-CoA from 3-oxohexadecanoyl-CoA. Long-chain specific acyl-CoA dehydrogenase then converts tetradecanoyl-CoA to (2E)-tetradecenoyl-CoA. (2E)-tetradecenoyl-CoA is then converted by the enzyme enoyl-CoA hydratase into 3-hydroxytetradecanoyl-CoA, which then creates 3-oxotetradecanoyl-CoA through the enzyme hydroxyacyl-coenzyme A dehydrogenase. Finally, the 3 enzymes 3-ketoacyl-coA thiolase, trifunctional enzyme subunit alpha and trifunctional enzyme subunit beta convert 3-oxotetradecanoyl-CoA into acetyl-CoA and lauroyl-CoA which can then be beta-oxidized as medium chain saturated fatty acids.

Reactions:
1. Transport: L-Carnitine [Mitochondrial Matrix] => L-Carnitine [Cytoplasm]; transporter: Mitochondrial carnitine/acylcarnitine carrier protein (SLC25A20)
2. 3-Hydroxyhexadecanoyl-CoA <=> (2E)-Hexadecenoyl-CoA + Water; catalyst: Trifunctional enzyme, mitochondrial (HADHB, HADHA) in Mitochondrial Inner Membrane, Enoyl-CoA hydratase, mitochondrial (ECHS1); EC 4.2.1.17; in Mitochondrial Matrix
3. 3-Hydroxyhexadecanoyl-CoA + NAD <=> 3-Oxohexadecanoyl-CoA + NADH + Hydrogen Ion; catalyst: Hydroxyacyl-coenzyme A dehydrogenase, mitochondrial (HADH), Trifunctional enzyme, mitochondrial (HADHA, HADHB); EC 1.1.1.35; in Mitochondrial Matrix
4. 3-Hydroxytetradecanoyl-CoA [Mitochondrial Matrix] <=> (2E)-Tetradecenoyl-CoA [Mitochondrial Inner Membrane] + Water [Mitochondrial Matrix]; catalyst: Trifunctional enzyme, mitochondrial (HADHB, HADHA) in Mitochondrial Inner Membrane, Enoyl-CoA hydratase, mitochondrial (ECHS1) in Mitochondrial Matrix; EC 4.2.1.17
5. 3-Hydroxytetradecanoyl-CoA [Mitochondrial Matrix] + NAD [Mitochondrial Inner Membrane] <=> 3-Oxotetradecanoyl-CoA [Mitochondrial Matrix] + NADH [Mitochondrial Matrix] + Hydrogen Ion [Mitochondrial Inner Membrane]; catalyst: Hydroxyacyl-coenzyme A dehydrogenase, mitochondrial (HADH) in Mitochondrial Matrix, Trifunctional enzyme, mitochondrial (HADHB, HADHA) in Mitochondrial Inner Membrane; EC 1.1.1.35
6. Tetradecanoyl-CoA + electron-transfer flavoprotein => Reduced electron-transfer flavoprotein + (2E)-Tetradecenoyl-CoA; in Mitochondrion
7. Coenzyme A + Adenosine triphosphate + Stearic acid => Stearoyl-CoA + Adenosine monophosphate + Pyrophosphate; catalyst: Long-chain-fatty-acid--CoA ligase 1 (ACSL1); EC 6.2.1.3; in Mitochondrial Outer Membrane
8. L-Carnitine [Mitochondrial Inner Membrane] + Stearoyl-CoA [Mitochondrial Outer Membrane] <=> Coenzyme A [Mitochondrial Inner Membrane] + Stearoylcarnitine [Mitochondrial Inner Membrane]; catalyst: Carnitine O-palmitoyltransferase 1 (CPT1A) in Mitochondrial Outer Membrane, Carnitine O-palmitoyltransferase 2, mitochondrial (CPT2) in Mitochondrial Inner Membrane; EC 2.3.1.21
9. Transport: Stearoylcarnitine [Cytoplasm] => Stearoylcarnitine [Mitochondrial Matrix]; transporter: Mitochondrial carnitine/acylcarnitine carrier protein (SLC25A20)
10. electron-transfer flavoprotein + Stearoyl-CoA => (2E)-Octadecenoyl-CoA + Reduced electron-transfer flavoprotein; catalyst: Long-chain specific acyl-CoA dehydrogenase, mitochondrial (ACADL); EC 1.3.8.8; in Mitochondrion
11. Water [Mitochondrial Matrix] + (2E)-Octadecenoyl-CoA [Mitochondrial Inner Membrane] => (S)-Hydroxyoctadecanoyl-CoA [Mitochondrial Matrix]; catalyst: Enoyl-CoA hydratase, mitochondrial (ECHS1) in Mitochondrial Matrix, Trifunctional enzyme, mitochondrial (HADHB, HADHA) in Mitochondrial Inner Membrane; EC 4.2.1.17
12. (S)-Hydroxyoctadecanoyl-CoA [Mitochondrial Matrix] + NAD [Mitochondrial Inner Membrane] => 3-Oxooctadecanoyl-CoA [Mitochondrial Inner Membrane] + NADH [Mitochondrial Matrix] + Hydrogen Ion [Mitochondrial Inner Membrane]; catalyst: Hydroxyacyl-coenzyme A dehydrogenase, mitochondrial (HADH) in Mitochondrial Matrix, Trifunctional enzyme, mitochondrial (HADHB, HADHA) in Mitochondrial Inner Membrane; EC 1.1.1.35
13. Coenzyme A [Mitochondrial Inner Membrane] + 3-Oxooctadecanoyl-CoA [Mitochondrial Inner Membrane] => Palmityl-CoA [Mitochondrial Inner Membrane] + Acetyl-CoA [Mitochondrial Matrix]; catalyst: Trifunctional enzyme, mitochondrial (HADHB, HADHA) in Mitochondrial Inner Membrane, 3-ketoacyl-CoA thiolase, mitochondrial (ACAA2) in Mitochondrial Matrix
14. Tetradecanoyl-CoA [Mitochondrial Matrix] + Acetyl-CoA [Mitochondrial Matrix] <=> Coenzyme A [Mitochondrial Inner Membrane] + 3-Oxohexadecanoyl-CoA [Mitochondrial Inner Membrane]; catalyst: Trifunctional enzyme, mitochondrial (HADHB, HADHA) in Mitochondrial Inner Membrane, 3-ketoacyl-CoA thiolase, mitochondrial (ACAA2) in Mitochondrial Matrix; EC 2.3.1.16
15. Lauroyl-CoA [Mitochondrial Matrix] + Acetyl-CoA [Mitochondrial Matrix] => 3-Oxotetradecanoyl-CoA [Mitochondrial Matrix] + Coenzyme A [Mitochondrial Inner Membrane]; catalyst: Trifunctional enzyme, mitochondrial (HADHB, HADHA) in Mitochondrial Inner Membrane, 3-ketoacyl-CoA thiolase, mitochondrial (ACAA2) in Mitochondrial Matrix; EC 2.3.1.16
16. electron-transfer flavoprotein + Palmityl-CoA => Reduced electron-transfer flavoprotein + (2E)-Hexadecenoyl-CoA; catalyst: Long-chain specific acyl-CoA dehydrogenase, mitochondrial (ACADL); EC 1.3.8.8; in Mitochondrion

Linked pathways:
Fatty Acid Elongation in Mitochondria (SMP0000054) via Stearic acid; Citric Acid Cycle (SMP0000057) via Acetyl-CoA; Mitochondrial Beta-Oxidation of Medium Chain Saturated Fatty Acids (SMP0000481) via Lauroyl-CoA; Fatty Acid Biosynthesis (SMP0000456) via Stearic acid

Proteins:
Trifunctional enzyme subunit alpha, mitochondrial (HADHA, P40939); Enoyl-CoA hydratase, mitochondrial (ECHS1, P30084); 3-ketoacyl-CoA thiolase, mitochondrial (ACAA2, P42765); Hydroxyacyl-coenzyme A dehydrogenase, mitochondrial (HADH, Q16836); Carnitine O-palmitoyltransferase 1, liver isoform (CPT1A, P50416); Carnitine O-palmitoyltransferase 2, mitochondrial (CPT2, P23786); Long-chain-fatty-acid--CoA ligase 1 (ACSL1, P33121); Mitochondrial carnitine/acylcarnitine carrier protein (SLC25A20, O43772); Trifunctional enzyme subunit beta, mitochondrial (HADHB, P55084); Long-chain specific acyl-CoA dehydrogenase, mitochondrial (ACADL, P28330)

Metabolites:
(2E)-Hexadecenoyl-CoA; (2E)-Octadecenoyl-CoA; (2E)-Tetradecenoyl-CoA; (S)-Hydroxyoctadecanoyl-CoA; 3-Hydroxyhexadecanoyl-CoA; 3-Hydroxytetradecanoyl-CoA; 3-Oxohexadecanoyl-CoA; 3-Oxooctadecanoyl-CoA; 3-Oxotetradecanoyl-CoA; Acetyl-CoA; Adenosine monophosphate; Adenosine triphosphate; Coenzyme A; Hydrogen Ion; L-Carnitine; Lauroyl-CoA; NAD; NADH; Palmityl-CoA; Pyrophosphate; Reduced electron-transfer flavoprotein; Stearic acid; Stearoyl-CoA; Stearoylcarnitine; Tetradecanoyl-CoA; Water; electron-transfer flavoprotein

References:
PMID 17028011, PMID 8973539, PMID 8685242, PMID 12189492, PMID 7892212, PMID 15489334, PMID 1607358, PMID 8584017

Pathway: Mitochondrial Beta-Oxidation of Long Chain Saturated Fatty Acids (SMP0000482, PW000173)